Possible Homo sapiens genes, matched automatically to the figure's text: EMP2, BMP4, MAPK11, SMAD1, MAPK14, SMAD9, IMPACT, MAPK12, MAPK13, MAPK3, MAP2K2, MAP2K1, RAF1, PIK3R3, KRAS, HRAS, FGF2, IGF1R, PIK3R1, PIK3CD, PIK3CA, PIK3CG

Caption: (a) Schematic of TriPOINT. Differential gene expression, pathways from GRAPHITE and chromatin interaction data and/or non-coding regulator locations are integrated into TriPOINT to identify perturbed genes/pathways and non-coding regulators. Triangulation scores are obtained by combining consistency, impact and the number of non-coding regulators targeting the gene. (b) Sub-graph of the Signaling pathways regulating pluripotency of stem cells pathways for early stage breast cancer patients older than 50 from TCGA. Non-coding regulators are shown from the genes with significant triangulation scores in the pathway: ACVR1, BMPR1A, IGF1R and FGFR3
Paper: TriPOINT: a software tool to prioritize important genes in pathways and their non-coding regulators. Asa Thibodeau, et al. Bioinformatics. 2019 Aug 1;35(15):2686-2689. PMC6662310, F1
Pathway figure: Schematic of TriPOINT
